Reaction: 1-Phosphatidyl-1D-myo-inositol 3-phosphate + H2O = Phosphatidylinositol + phosphate
Mass and charge balanced.
Compounds:
- 1-Phosphatidyl-1D-myo-inositol 3-phosphate (MNXM726045; seedM:cpd12572), C11H15O16P2*2, charge -3, SMILES [*]C(=O)OC[C@H](COP(=O)([O-])O[C@@H]1[C@H](O)[C@H](OP(=O)([O-])[O-])[C@@H](O)[C@H](O)[C@H]1O)OC([*])=O
- H2O (WATER; mnx:WATER), H2O, charge 0, SMILES [H]O[H]
- Phosphatidylinositol (MNXM730331; seedM:cpd11715), C11H16O13P*2, charge -1, SMILES [*]C(=O)OC[C@@H](COP(=O)([O-])O[C@@H]1[C@H](O)[C@H](O)[C@@H](O)[C@H](O)[C@H]1O)OC([*])=O
- phosphate (MNXM9; chebi:43474), HO4P, charge -2, SMILES [H]OP(=O)([O-])[O-]

The same reaction in each source database:
- ModelSEED: H2O + 1-Phosphatidyl-1D-myo-inositol 3-phosphate = Phosphate + Phosphatidylinositol

Names: 1-Phosphatidyl-1D-myo-inositol 3-phosphate 3-phosphohydrolase

Source identifiers: ModelSEED rxn39393
MetaNetX MNXR182933
